Reaction: Aflatoxin B1 + Oxygen + NADPH + H+ <=> Aflatoxin B1-exo-8,9-epoxide + H2O + NADP+
KEGG reaction R09408

Equation
Aflatoxin B1 + Oxygen + NADPH + H+ <=> Aflatoxin B1-exo-8,9-epoxide + H2O + NADP+

Compounds
- H2O (C00001, H2O)
- NADPH (C00005, C21H30N7O17P3)
- NADP+ (C00006, C21H29N7O17P3)
- Oxygen (C00007, O2)
- H+ (C00080, H)
- Aflatoxin B1 (C06800, C17H12O6)
- Aflatoxin B1-exo-8,9-epoxide (C19586, C17H12O7)

Substrate-product pairs
- NADPH / NADP+ (RC00001)
- Aflatoxin B1 / Aflatoxin B1-exo-8,9-epoxide (RC02526)

Pathways
- Metabolism of xenobiotics by cytochrome P450 (map00980)

Enzymes
- unspecific monooxygenase (EC 1.14.14.1)
- (EC 1.14.14.-)

Orthologs
- cytochrome P450 family 1 subfamily A2 (CYP1A2, K07409): human CYP1A2
- cytochrome P450 family 2 subfamily A6 (CYP2A6, K17683): human CYP2A6, CYP2A7
- cytochrome P450 family 2 subfamily A13 (CYP2A13, K17685): human CYP2A13
- cytochrome P450 family 3 subfamily A4 (CYP3A4, K17689): human CYP3A4
- cytochrome P450 family 3 subfamily A5 (CYP3A5, K17690): human CYP3A5

Comment
- CYP1A2, CYP3A4/5, CYP2A6/13
